alpha-N-Peptidyl-LGlutamate (cpd28372) in ModelSEED biochemistry

formula C5H7NO4R, charge -1; SMILES *[NH2+][C@@H](CCC(=O)[O-])C(=O)[O-]

Synonyms: a [protein] C-terminal L-glutamate; a [protein] with C-terminal alpha-L-glutamate

MetaCyc alpha-N-Peptidyl-LGlutamate

Formed in:
- H2O + Protein-L-glutamine <=> NH3 + alpha-N-Peptidyl-LGlutamate (rxn20513, EC 3.5.1.43)
- H2O + Protein-C-terminal-L-glutamine <=> NH3 + alpha-N-Peptidyl-LGlutamate (rxn41103, EC 3.5.1.43)
Consumed in:
- ATP + L-Glutamate + alpha-N-Peptidyl-LGlutamate <=> ADP + Phosphate + H+ + CPD0-2471 (rxn26453, EC 6.3.2.-)